L-threonine degradation via oxydo-reductase pathway in Legionella pneumophila (strain Corby)

Class: Amino-acid degradation

Sub-pathway: glycine from L-threonine
Step 1 of 2: L-threonine 3-dehydrogenase, gene tdh (LPC_2592), UniProt A5IGK7, EC 1.1.1.103
  L-threonine + NAD(+) = (2S)-2-amino-3-oxobutanoate + NADH + H(+) [RHEA:13161]
  Cofactors: Zn(2+)
  Location: Cytoplasm
  Evidence for the pathway: by sequence model
